Macrophage markers
Mus musculus pathway, WikiPathways WP2271
Classified as: macrophage

Overview of macrophage markers.

Based on this list and tissue-specific gene expression from GeneAtlas.


Also drawn, without a connecting line: Cd14; Cd68; F3; Cd163; Lyz2; Cd86; Cd74; Cd83; Cd52; Rac2

Genes and proteins (10): Cd83, Cd14, Cd68, F3, Cd163, Cd86, Cd74, Cd52, Rac2, Lyz2

Diagram labels: Macrophage markers; Immune cell specific expression (based on GeneAtlas)
Literature for components:
- Cd14: PMID 12446022, 9286353
- Cd68: PMID 16888915
- F3: PMID 16132226
- Cd163: PMID 15491976, 12115225, 16047947
- Lyz2: PMID 9831245
References:
- Aperlo C et al. (1998) Synergistic effects of colony-stimulating factor 1 and leukemia inhibitory factor in inducing early myeloid cell differentiation. Cell Growth Differ. PMID 9831245
- Hiraoka A et al. (2005) Expression of CD163 in the liver of patients with viral hepatitis. Pathol Res Pract. PMID 16047947
- Mahnke K et al. (1997) CD14 is expressed by subsets of murine dendritic cells and upregulated by lipopolysaccharide. Adv Exp Med Biol. PMID 9286353
- Fonseca JE et al. (2002) Macrophage subpopulations in rheumatoid synovium: reduced CD163 expression in CD4+ T lymphocyte-rich microenvironments. Arthritis Rheum. PMID 12115225
- Brettschneider J et al. (2002) The macrophage activity marker sCD14 is increased in patients with multiple sclerosis and upregulated by interferon beta-1b. J Neuroimmunol. PMID 12446022
- Lau SK et al. (2004) CD163: a specific marker of macrophages in paraffin-embedded tissue samples. Am J Clin Pathol. PMID 15491976
- Töröcsik D et al. (2005) Identification of factor XIII-A as a marker of alternative macrophage activation. Cell Mol Life Sci. PMID 16132226
- Kunz-Schughart LA et al. (2003) [The "classical" macrophage marker CD68 is strongly expressed in primary human fibroblasts]. Verh Dtsch Ges Pathol. PMID 16888915